Reaction: diphosphate (MNXM11) = dTTP (MNXM394)
Not balanced or not checked.
Compounds:
- diphosphate (MNXM11; chebi:33019), HO7P2, charge -3, SMILES [H]OP(=O)([O-])OP(=O)([O-])[O-]
- dTTP (MNXM394; chebi:37568), C10H13N2O14P3, charge -4, SMILES CC1=CN([C@H]2C[C@H](O)[C@@H](COP(=O)([O-])OP(=O)([O-])OP(=O)([O-])[O-])O2)C(=O)NC1=O

The same reaction in each source database:
- ModelSEED: TTP = PPi

Names: deoxythymidine triphosphate:DNA deoxynucleotidyltransferase (DNA-directed); R00378; Thymidine triphosphate:DNA deoxynucleotidyltransferase; DNA-directed DNA polymerase
EC numbers: 2.7.7.7 (DNA-directed DNA polymerase)
Source identifiers: ModelSEED rxn05819
MetaNetX MNXR135047
